MNXR193653: reaction in the MetaNetX namespace

Reaction: S-adenosyl-L-homocysteine + Pyrrolomycin J + H(+) = Pyrrolomycin D + S-adenosyl-L-methionine
Mass and charge balanced.
Compounds:
- S-adenosyl-L-homocysteine (MNXM1102167; chebi:57856), C14H20N6O5S, charge 0, SMILES NC1=NC=NC2=C1N=CN2[C@@H]1O[C@H](CSCC[C@H]([NH3+])C(=O)[O-])[C@@H](O)[C@H]1O
- Pyrrolomycin J (MNXM1132721; chebi:206255), C12H6Cl5NO2, charge 0, SMILES COC1=C(Cl)C=C(Cl)C=C1C(=O)C1=C(Cl)C(Cl)=C(Cl)N1
- H(+) (MNXM1; mnx:PROTON), H, charge 1, SMILES [H+]
- Pyrrolomycin D (MNXM1132720; chebi:220079), C11H4Cl5NO2, charge 0, SMILES O=C(C1=CC(Cl)=CC(Cl)=C1O)C1=C(Cl)C(Cl)=C(Cl)N1
- S-adenosyl-L-methionine (MNXM1363767; chebi:59789), C15H23N6O5S, charge 1, SMILES C[S+](CC[C@H]([NH3+])C(=O)[O-])C[C@H]1O[C@@H](N2C=NC3=C2N=CN=C3N)[C@H](O)[C@@H]1O
EC numbers: 2.1.1

The same reaction in each source database:
- MetaCyc RXN-22093: S-adenosyl-L-methionine + pyrrolomycin D => pyrrolomycin J + S-adenosyl-L-homocysteine + H+
